UDP-ManNAcA biosynthesis, UDP-GlcNAc => UDP-ManNAcA
KEGG module M01014
Class: Pathway modules > Glycan metabolism > Nucleotide sugar biosynthesis

## Reaction steps
1) UDP-N-acetyl-alpha-D-glucosamine => UDP-N-acetyl-D-mannosamine. UDP-N-acetyl-alpha-D-glucosamine <=> UDP-N-acetyl-D-mannosamine (R00420, EC 5.1.3.14); catalysed by UDP-N-acetylglucosamine 2-epimerase (non-hydrolysing) (wecB, K01791). Genes: E. coli wecB.
2) UDP-N-acetyl-D-mannosamine => UDP-N-acetyl-D-mannosaminouronate. UDP-N-acetyl-D-mannosamine + 2 NAD+ + H2O <=> UDP-N-acetyl-D-mannosaminouronate + 2 NADH + 2 H+ (R03317, EC 1.1.1.336); catalysed by UDP-N-acetyl-D-mannosaminuronic acid dehydrogenase (wecC, K02472). Genes: E. coli wecC.

## Required orthologs, block by block
1) UDP-N-acetylglucosamine 2-epimerase (non-hydrolysing) (wecB, K01791)
2) UDP-N-acetyl-D-mannosaminuronic acid dehydrogenase (wecC, K02472)

## Logical definition
K01791 K02472

## Organisms with the complete set
- 2021 genomes: Bacteria 1828, Archaea 170, Other 23
- Including Escherichia coli K-12 MG1655

## Pathways
- O-Antigen nucleotide sugar biosynthesis (map00541)
- Metabolic pathways (map01100)
- Biosynthesis of nucleotide sugars (map01250)

## References
- Kiser KB and Lee JC. Staphylococcus aureus cap5O and cap5P genes functionally complement mutations affecting enterobacterial common-antigen biosynthesis in Escherichia coli. J Bacteriol 180:403-6 (1998) PMID:9440531
- Namboori SC and Graham DE. Acetamido sugar biosynthesis in the Euryarchaea. J Bacteriol 190:2987-96 (2008) doi:10.1128/JB.01970-07
